Syt1, Synaptotagmin 1 (Drosophila melanogaster)
===============================================

Lipid-related gene in the LIPID MAPS Proteome Database (LMP009181). Gene ID 33473. UniProt P21521, X2J4C1, X2J979.

Synonyms: CG3139; D. Syt I; Dmel\CG3139; Droso1; DSypt; dSYT; DSyt; DSYT; dsyt1; Dsyt2; DSYT2; dsytI; l(2)23AB1; l(2)23Ba; l(2)k05909; STY1; syt; Syt; SYT; syt 1; Syt 1; syt I; Syt I; SYT I; syt-1; Syt-1; syt1; SYT1; sytI; SytI
Map Location: 23A5-23B1
Cofactor: Name=Ca(2+); Xref=ChEBI:CHEBI:29108; Evidence={ECO:0000250}; Note=Binds 3 Ca(2+) ions per subunit. The ions are bound to the C2 domains. {ECO:0000250};
Function: May have a regulatory role in the membrane interactions during trafficking of synaptic vesicles at the active zone of the synapse. It binds acidic phospholipids with a specificity that requires the presence of both an acidic head group and a diacyl backbone. {ECO:0000269 PubMed:1840599}.
Similarity: Belongs to the synaptotagmin family. {ECO:0000305}.
Similarity: Contains 2 C2 domains. {ECO:0000255 PROSITE- ProRule:PRU00041}.
Subcellular Location: Cytoplasmic vesicle, secretory vesicle, synaptic vesicle membrane {ECO:0000269 PubMed:1840599}; Single- pass membrane protein {ECO:0000269 PubMed:1840599}. Cell junction, synapse {ECO:0000269 PubMed:1840599}. Note=Synaptic vesicles in neurons.
Subunit: Homodimer or homotrimer (Potential). Interacts with StnA and StnB via its second C2 domain. This interaction may mediate its retrieval from the plasma membrane, thereby facilitating the internalization of multiple synaptic vesicles from the plasma membrane. {ECO:0000269 PubMed:11069931, ECO:0000305}.
Reactome pathways: Acetylcholine Neurotransmitter Release Cycle; Glutamate Neurotransmitter Release Cycle; Neuronal System; Neurotransmitter Release Cycle; Transmission across Chemical Synapses
GO function: calcium-dependent phospholipid binding (IDA); calcium ion binding (IDA); phosphatidylserine binding (IDA); protein homodimerization activity (IDA); SNARE binding (IPI); transporter activity (IEA)
GO process: calcium ion-dependent exocytosis of neurotransmitter (IMP); larval locomotory behavior (IMP); neurotransmitter secretion (IMP); positive regulation of vesicle fusion (IDA); regulation of neuromuscular synaptic transmission (IMP); regulation of pole plasm oskar mRNA localization (IMP); regulation of synapse structure and activity (IMP); rhythmic synaptic transmission (IDA); synaptic transmission (IDA); synaptic vesicle endocytosis (IDA); synaptic vesicle exocytosis (ISS); vesicle-mediated transport (IMP)
GO component: cell junction (IEA); integral component of synaptic vesicle membrane (NAS); neuromuscular junction (IDA); synaptic vesicle (IDA); terminal bouton (IDA)
Domains: C2 domain; Synaptotagmin; Synaptotagmin 1